Equation: 2 catechol + O2 = 2 1,2-benzoquinone + 2 H2O
Left side:
- 2 x catechol: CHEBI:18135; formula C6H6O2, charge 0; SMILES Oc1ccccc1O
- O2 [dioxygen]: CHEBI:15379; formula O2, charge 0; SMILES O=O
Right side:
- 2 x 1,2-benzoquinone: CHEBI:17253; formula C6H4O2, charge 0; SMILES O=C1C=CC=CC1=O
- 2 x H2O [water]: CHEBI:15377; formula H2O, charge 0; SMILES O
Reaction SMILES (left to right): OC1=C(O)C=CC=C1.OC1=C(O)C=CC=C1.O=O>>O=C1C=CC=CC1=O.O=C1C=CC=CC1=O.[H]O[H].[H]O[H]
Status: approved, chemically balanced.

Enzymes curated in Swiss-Prot (28 proteins, 21 organisms):
- Anopheles albimanus (New world malaria mosquito): PEROX (A0A1Y9G8H0; experimental; PMID:8393473)
- Anopheles gambiae (African malaria mosquito): (A5YVV0; physiological direction left-to-right; experimental; PMID:22479493); Lac2 (Q58IU3; experimental; PMID:22198355)
- Prunus armeniaca (Apricot) (Armeniaca vulgaris): PPO (O81103; experimental; PMID:10198084, PMID:28812349)
- Tribolium castaneum (Red flour beetle): (Q49I41; experimental; PMID:22198355)
- Vitis vinifera (Grape): (P43311; experimental; PMID:20039636)
- Zingiber officinale (Ginger) (Amomum zingiber): (P85026; experimental)
- Anopheles sinensis (Mosquito): Lac2 (A0A084WL27; by similarity)
- Apis mellifera (Honeybee): lac2 (A0A7M7GPP7; by similarity)
- Bombyx mori (Silk moth): Laccase2 (A0A8R2QVC6; by similarity)
- Drosophila melanogaster (Fruit fly): stw (A1Z6F5; by similarity)
- Ipomoea batatas (Sweet potato) (Convolvulus batatas): co-2 (Q9MB14); co-1 (Q9ZP19)
- Malus domestica (Apple) (Pyrus malus): (P43309)
- Manduca sexta (Tobacco hawkmoth) (Tobacco hornworm): (Q8I8Y0; by similarity)
- Megacopta punctatissima (Japanese common plataspid stinkbug): laccase2 (E9RH11; physiological direction left-to-right; by similarity)
- Monochamus alternatus (Japanese pine sawyer beetle): (A7XQS2; by similarity)
- Nysius plebeius (Australian false chinch bug): laccase2 (E9RH12; physiological direction left-to-right; by similarity)
- Riptortus pedestris (Bean bug): laccase2 (E9RH10; physiological direction left-to-right; by similarity)
- Solanum lycopersicum (Tomato) (Lycopersicon esculentum): (Q08296); (Q08303); (Q08304); (Q08305); (Q08306); (Q08307)
- Solanum tuberosum (Potato): (Q06355)
- Spinacia oleracea (Spinach): (P43310)
- Vicia faba (Broad bean) (Faba vulgaris): (Q06215)

Literature: PMID:11900522, PMID:20039636

Enzyme classification: EC 1.10.3.1, catechol oxidase
Gene Ontology function: GO:0004097 catechol oxidase activity
Cross-references: MetaCyc CATECHOL-OXIDASE-RXN; M-CSA M0125; KEGG R00058
Rhea entry RHEA:21632.
